Pentose phosphate pathway in Chlorobium phaeovibrioides (strain DSM 265 / 1930) (Prosthecochloris vibrioformis (strain DSM 265))

Class: Carbohydrate degradation

Sub-pathway: D-glyceraldehyde 3-phosphate and beta-D-fructose 6-phosphate from D-ribose 5-phosphate and D-xylulose 5-phosphate (non-oxidative stage)
Step 2 of 3: Transaldolase, gene tal (Cvib_1728), UniProt A4SGX9, EC 2.2.1.2
  D-sedoheptulose 7-phosphate + D-glyceraldehyde 3-phosphate = D-erythrose 4-phosphate + beta-D-fructose 6-phosphate [RHEA:17053]
  Location: Cytoplasm
  Evidence for the pathway: by sequence model
